Per2 (period circadian clock 2)
Mus musculus, PhosphoSitePlus regulatory sites

Protein type: Nuclear receptor co-regulator; Nucleolus; Transcription factor
UniProt: O54943

Modified sites with a known effect (5):
- S53 phosphorylation: TGRDSQGsDCDDNGK | function: protein degradation | process: transcription, altered | note: ; S53A mutant of Per2 impairs circadian gene expression | PMID 19491384
- S478 phosphorylation: PVPHSGSsGYGSLGS | function: protein degradation; molecular association, regulation | protein binding: BTRC (induced) | PMID 26431025; 28545154
- S659 phosphorylation: TLPGKAEsVVSLTSQ | function: protein degradation; protein stabilization; intracellular localization | note: two competing phosphorylation sites determine whether PER2 has a fast or slow degradation rate, regulated by temperature | PMID 16983144; 26431025
- S662 phosphorylation: GKAESVVsLTSQCSY | function: phosphorylation | note: induces phosphorylation of S662 and further regulating the circadian clock | PMID 29784789
- S693 phosphorylation: ETVEDMAsGPESLDG | process: carcinogenesis, induced; cell growth, induced | PMID 30746467
